Regulated entity: VAV3
Type: protein
Organism: Homo sapiens
Identifier: Q9UKW4
Protein name: Guanine nucleotide exchange factor VAV3

Curated causal relations that act on it:
SRC (Proto-oncogene tyrosine-protein kinase Src) up-regulates VAV3 by phosphorylation at Tyr173 (EDEGGEVyEDLMKAE).
  Evidence (PMID 17998938; Homo sapiens, lymphoma cell): Activation of rac1 and the exchange factor vav3 are involved in npm-alk signaling in anaplastic large cell lymphomas.